Text mining of the figure suggests these Homo sapiens genes: KDM3A, ETS1, KIF14
Text mining of the figure suggests these Mus musculus genes: Kdm3a, Ets1, Kif14

Caption: Diagram presentation of the molecular mechanism. KDM3A encourages the transcription of ETS1 through the demethylation and histone modification of H3K9me2, while ETS1 further binds to the promoter region of KIF14 to promote its transcription activity, which activate the Hedgehog signaling pathway and promote CC progression.
Paper: Histone Demethylase KDM3A Promotes Cervical Cancer Malignancy Through the ETS1/KIF14/Hedgehog Axis. Jinyu Liu, et al. Onco Targets Ther. 2020;13:11957-11973. PMC7682655, F10
Pathway figure: Diagram presentation of the molecular mechanism
